SynGO synapse annotation of Ehd1
Organism: Rattus norvegicus
Type: Gene Ontology causal activity model
Rationale: Figure 1c,d. immunogold labeling of EDH1 near the presynaptic active zone of asymmetrical synapses. Figure 1e-h. confocal microscopy of primary hippocampal neurons that are triply immunostained for snapin, EHD1 and synaptophysin show partial overlap of all 3 proteins, indicating that EHD1 and snapin colocalize with presynaptic terminal marker synaptophysin. Further assays show that EHD1 and SNAP25 interact with the same interaction-domain of snapin (fig 3,4), providing additional indirect evidence for active zone localization of EHD1. Experimental description: "Immunoelectron microscopy Four male Wistar rats of approximately 200 g each were perfused with 4% paraformaldehyde and 0.1% glutaraldehyde in 0.1 M phosphate buffer. The brains and spinal cords were removed and sectioned coronally at 100 μm thickness using a Vibratome. The floating sections were washed for 3 h in phosphate-buffered saline (PBS) to remove traces of fixative and immersed for 1 h in a solution of 5% normal goat serum in PBS to block non-specific binding of antibodies. They were then incubated overnight with affinity purified antibody to EHD1 (Xu et al., 2004), diluted 1:100 in PBS." "The EHD1 antibody was prepared and characterized as previously described (Lowe et al., 1996; Xu et al., 2001). In brief, rabbits were injected with 300 μg of purified recombinant GST-EHD1 emulsified in complete Freund's adjuvant, followed by booster injections containing similar amounts of the antigen emulsified in incomplete Freund's adjuvant at 2-week intervals. The animals were bled 10 days after the third and subsequent booster injections and the serum was affinity purified by incubation with cyanogen bromide-activated-sepharose beads coupled with GST-EHD, and antibodies eluted from the beads (Xu et al., 2004)."

Annotated activities:
1. activity of Ehd1 [PMID 20696250]
   occurs in: presynaptic active zone (part of glutamatergic synapse (part of hippocampal formation)) [PMID 20696250]

Gene products: Ehd1